beta-L-fucopyranose:NADP+ 1-oxidoreductase
KEGG reaction R13105

Equation
beta-L-Fucopyranose + NADP+ <=> L-Fucono-1,5-lactone + NADPH + H+

Compounds
- NADPH (C00005, C21H30N7O17P3)
- NADP+ (C00006, C21H29N7O17P3)
- H+ (C00080, H)
- L-Fucono-1,5-lactone (C18028, C6H10O5)
- beta-L-Fucopyranose (C20836, C6H12O5)

Pathways
- Fructose and mannose metabolism (map00051)
- Metabolic pathways (map01100)
- Microbial metabolism in diverse environments (map01120)

Enzymes
- L-fucose dehydrogenase (EC 1.1.1.435)

Orthologs
- L-fucose dehydrogenase (K18333)

Cross-references
- RHEA: 75218
